Complex: High-throughput cluster 331
Organism: Saccharomyces cerevisiae S288C
Source: YHTP2008, clusters from affinity purification and mass spectrometry

Subunits:
YGL079W
YLR408C